Organism: Danio rerio
Source: miRTarBase
Content: experimentally tested microRNA to target interactions; genes are those of the organism named

Repressed targets with strong evidence (6):
- dpm1 (dolichyl-phosphate mannosyltransferase subunit 1, catalytic): Luciferase reporter assay; PMID 19240126
- pfn2a (profilin 2a): Luciferase reporter assay; PMID 19240126
- snx5 (sorting nexin 5): Luciferase reporter assay; PMID 19240126
- ap2m1b (adaptor related protein complex 2 subunit mu 1b): Luciferase reporter assay; PMID 19240126
- smarcd1 (SWI/SNF related BAF chromatin remodeling complex subunit D1): Luciferase reporter assay; PMID 19240126
- tpm3 (tropomyosin 3): Luciferase reporter assay; PMID 19240126

microRNA: dre-miR-133c-3p
